Pathway figure: IPA-derived gene–function interaction networks following pioglitazone exposure
Paper: Integrative Machine Learning and Network Analysis of Skeletal Muscle Transcriptomes Identifies Candidate Pioglitazone-Responsive Biomarkers in Polycystic Ovary Syndrome. Ahmad Al Athamneh, et al. Genes (Basel). 2026 Jan;17(1). PMC12841334, F2
Text mining of the figure suggests these Homo sapiens genes: IFNG, TGM2, IFT172, NLRP3, TGFBR2, ANKRD44, TNRC18, ALB, BCR

Caption: IPA-derived gene–function interaction networks following pioglitazone exposure. (A) Functional interaction map linking differentially expressed genes with inferred biological outcomes, highlighting pathways related to fibrosis of liver and cellular accumulation, with predicted directional effects based on IPA knowledgebase inference. (B) Gene interaction network of significantly altered genes after exposure, illustrating curated functional/physical relationships among “focus molecules” used to build the network. Node colour reflects expression change direction (up/down), while edge styles indicate interaction type/direction as defined by IPA. The meaning of IPA node colours, edge types, and molecule-shape codes is provided in Supplementary Figure S1
